MNXR204421: reaction in the MetaNetX namespace

Reaction: N-acylsphingosine [side 1] = N-acylsphingosine [side 2]
Mass and charge balanced. Transport between compartments.
Compounds:
- N-acylsphingosine (MNXM1563937; vmhM:crm_hs), C19H36NO3*, charge 0, SMILES [*]C(=O)N[C@@H](CO)[C@H](O)/C=C/CCCCCCCCCCCCC

The same reaction in each source database:
- VMH CERT1gt: N-acylsphingosine [cytosol] => N-acylsphingosine [Golgi]
- VMH CERT1rt: N-acylsphingosine [cytosol] => N-acylsphingosine [endoplasmic reticulum]
- VMH CERT1tn: N-acylsphingosine [cytosol] => N-acylsphingosine [nucleus]
- VMH CRMte: N-acylsphingosine [extracellular] => N-acylsphingosine [cytosol]
